Curated chemical-gene interactions, Comparative Toxicogenomics Database
Organism: Homo sapiens

Interactions in context:
- CYP2C19 protein results in increased metabolism of the compound (PMID 18425847)
- CYP2D6 protein results in increased metabolism of the compound (PMID 18425847)
- CYP2E1 protein results in increased metabolism of the compound (PMID 18425847)

Compound: N-(2-amino-3-methyl-n-butyl)-3-((bis-4-fluorophenyl)methoxy)tropane (MeSH C534983)
